MNXR175291: alkan-1-ol:acceptor oxidoreductase

Reaction: a reduced two electron carrier + Aldehydes = Primary-Alcohols + Acceptor
Not balanced or not checked.
EC numbers: 1.1.99.20 (alkan-1-ol dehydrogenase (acceptor))

The same reaction in each source database:
- ModelSEED rxn19131 (alkan-1-ol:acceptor oxidoreductase; ALKAN-1-OL-DEHYDROGENASE-ACCEPTOR-RXN.c; alkan-1-ol dehydrogenase (acceptor); alkan-1-ol:(acceptor) oxidoreductase; polyethylene glycol dehydrogenase): Acceptor + Primary-Alcohols = Aldehydes + Donor-H2
